Organisms with evidence: Aspergillus nidulans, Fusarium fujikuroi
Source: MetaCyc
The source copy stores no step order; order and directions below are inferred from shared metabolites.

Reactions in order:
1. a 3,5,7,9,11,13-hexaoxotetradecanoyl-[acp] => a 2,4-dihydroxy 6-(2,4,6-trioxoheptyl)benzoyl-[acp] + H2O (EC 2.3.1.-)
   enzyme: citreoisocoumarin synthase [Emericella nidulans], encoded by wA (AN8209)
2. NAD(P)H + H+ + a 2,4-dihydroxy 6-(2,4,6-trioxoheptyl)benzoyl-[acp] => citreoisocoumarin + a soluble [acyl-carrier protein] + NAD(P)+ (EC 2.3.1.-)
   enzyme: citreoisocoumarin synthase [Emericella nidulans], encoded by wA (AN8209)
3. a nonadecane-2,4,6,8,10,12,14,16,18-nononyl-[acp] => a 2-[4-(2,4-dihydroxy-6-methylphenyl)-2,4-dioxobutyl]-4,6-dihydroxybenzoyl-[acp] + 2 H2O (EC 2.3.1.-)
   enzyme: bikisocoumarin synthase, gene not recorded
   enzyme: bikisocoumarin synthase [Gibberella fujikuroi], encoded by PKS4-99
4. a 2-[4-(2,4-dihydroxy-6-methylphenyl)-2,4-dioxobutyl]-4,6-dihydroxybenzoyl-[acp] => bikisocoumarin + a soluble [acyl-carrier protein] (EC 2.3.1.-)
   enzyme: bikisocoumarin synthase [Gibberella fujikuroi], encoded by PKS4-99

Genes (2): wA, PKS4-99

Pathway name: citreoisocoumarin and bikisocoumarin biosynthesis

Identifier: PWY-7696
Pathway class: Metabolic Clusters; Polyketide Biosynthesis
Expected taxonomic range: Fungi
